Organism: Babesia bovis T2Bo
Source: Library of Apicomplexan Metabolic Pathways (LAMP)

Enzymes:
- Ribonucleotide di-P reductase; EC Number: 1.17.4.1; Gene id: BBOV_I004870
- Ribonucleotide di-P reductase; EC Number: 1.17.4.1; Gene id: BBOV_IV006460
- Ribonucleotide di-P reductase; EC Number: 1.17.4.1; Gene id: BBOV_IV010610
- Dihydroorotate dehydrogenase; EC Number: 1.3.5.2; Gene id: BBOV_II007190
- TRX reductase; EC Number: 1.8.1.9; Gene id: BBOV_I002190
- Thymidylate synthetase; EC Number: 2.1.1.45; Gene id: BBOV_II000780
- Aspartate carbamoyltransferase; EC Number: 2.1.3.2; Gene id: BBOV_I003660
- Orotate phosphoribosyl transferase; EC Number: 2.4.2.10; Gene id: BBOV_IV000530
- Cytidylate kinase; EC Number: 2.7.4.14; Gene id: BBOV_II007680
- Nucleoside-diphosphate kinase; EC Number: 2.7.4.6; Gene id: BBOV_III005290
- dTMP kinase; EC Number: 2.7.4.9; Gene id: BBOV_III006440
- UTP-glucose-1-P uridylyltransferase; EC Number: 2.7.7.9; Gene id: BBOV_I003580
- Dihydroorotase; EC Number: 3.5.2.3; Gene id: BBOV_III009670
- Cytidine deaminase/dCTP deaminase; EC Number: 3.5.4.5; 3.5.4.13; Gene id: BBOV_III000450
- Nucleoside-triphosphate pyrophosphatase; EC Number: 3.6.1.19; Gene id: BBOV_III001450
- dUTP diphosphatase; EC Number: 3.6.1.23; Gene id: BBOV_IV005770
- Orotidine-5'-phosphate decarboxylase; EC Number: 4.1.1.23; Gene id: BBOV_IV011760
- Carbonic anhydrase; EC Number: 4.2.1.1; Gene id: BBOV_III005360
- CTP synthase; EC Number: 6.3.4.2; Gene id: BBOV_II005340
- Carbamoyl-P synthase; EC Number: 6.3.5.5; Gene id: BBOV_III003590

Pathway name: Pyrimidine metabolism (biosynthesis)

The apicomplexans Toxoplasma gondii and Plasmodium falciparum can synthesise pyrimidine de novo from aspartate and glutamine. The Cryptosporidium species cannot synthesise pyrimidines de novo and salvages it from host. T. gondii also possess the salvage mechanisms in addition to de novo synthesis, whereas P. falciparum does not possess salvaging ability. The Piroplasma species possess the capability to synthesise pyrimidines de novo and cannot salvage pyrimidines from host. This suggests that they are similar to Plasmodium species when compared to the Coccidia. The presence of five of six enzymes of UMP biosynthesis pathway was shown to be conclusively present in Babesia rodhaini from the measurement of their specific activities [1]. The activities of all the six enzymes had been demonstrated in Babesia bovis and Babesia bigemina by Gero et al. The specific activities of the Babesia enzymes were of the same order of magnitude to the enzymes of the rodent malaria parasite Plasmodium berghei [2].
The genes for these six enzymes of de novo biosynthesis are present in the genomes of both Theileria species and B. bovis. The enzyme CTP synthase is present in all apicomplexans including Piroplasma species and is the only enzyme involved in the conversion of uridine to cytidine nucleotides. In addition to these, the enzyme cytidine/dCTP deaminase, an enzyme involved in deamination of dCTP to dUTP is present in Plasmodium, Toxoplasma and Piroplasma species. Other salvage enzymes present in T. gondii and absent in P. falciparum such as dCMP deaminase, uracil phosphoribosyltransferase (UPRT) and pyrimidine (uridine) phosphorylase are absent in these species.

Sources and fates of metabolites:
- substrate Glutamine, from Host
- product Glutamate, used in Glutamate metabolism
- substrate Aspartate, from Glutamate metabolism
- product UTP/CTP, used in Transcription, Many metabolic pathways
- substrate PRPP, from Pentose phosphate cycle
- product dTTP/dCTP, used in DNA replication
- substrate Methylene-THF, from Recycling of folate
- product DHF, used in Recycling of folate
